Relations of Homo sapiens CCDC141 in Comparative Toxicogenomics Database, through Pathway Commons

CCDC141 is affected by 17beta-hydroxy-5alpha-androstan-3-one [PMID 29581250]; Copper [PMID 20971185]; N-Nitrosopyrrolidine [PMID 32234424]; O-methyleugenol [PMID 32234424]; S-(1,2-dichlorovinyl)-L-cysteine [PMID 35811015]; aflatoxin B1 [PMID 27153756]; aflatoxin M1 [PMID 30928695]; benzo[a]pyrene [PMID 19770486, 27901495, 32234424]; bisphenol A [PMID 33670352, 34947998]; doxorubicin [PMID 29803840]; ethylparaben [PMID 37690743]; lipopolysaccharide [PMID 35811015]; paracetamol [PMID 26690555]; triclosan [PMID 30510588].